Caption: Metabolic pathway changes in PrBKT and CrBKT overexpression strains C18 and P1 vs. WT. The orange font with the blue background represents the compound up-regulated and the white font with the blue background represents the compound down-regulated. Compounds with * indicate that the differential compound was detected only in P1. Data were derived from the biochemical experiments of this experiment and the log2 FC (differential fold change of metabolites in different groups) of the metabolome. The red font on the outermost circle represents that most of the gene expression levels of this pathway were up-regulated in C18 and P1; the data were derived from the transcriptome. IPP: isopentenyl diphosphate, GGPP: geranylgeranyl diphosphate, DXP: 1-deoxy-D-xylulose 5-phosphate, MEP: 2-C-methyl-D-erythritol 4-phosphate, CDP-ME: 2- phospho- 4-(cytidine 5′-diphospho)-2-C- methyl-D- erythritol, CDP-MEP: 2-phospho-4-(cytidine 5′-diphospho)-2-C-methyl-D-erythritol, MEcDP: 2-C-methyl-D-erythritol 2,4-cyclodiphosphate, HMBPP: 4-hydroxy-3-methylbut-2-enyl pyrophosphate, DMADP: dimethylallyl diphosphate, ALA: 5-aminolevulinic acid, PPIX: protoporphyrin IX, MgPPIX: magnesium protoporphyrin, FePPIX: iron protoporphyrin IX complex, BV: biliverdin, MgPME: magnesium protoporphyrin IX monomethyl ester, 3,8-divinyl: 3,8-divinyl protochlorophyllide, 3-V Chlide a: 3-ethenylchlorophyllide a, Chl a: chlorophyll a, Chl b: chlorophyll b, 16(R)-HETE: 16R-hydroxy-5Z,8Z,11Z,14Z-eicosatetraenoic acid.
Paper: Enhanced Carotenoid Production in Chlamydomonas reinhardtii by Overexpression of Endogenousand Exogenous Beta-Carotene Ketolase (BKT) Genes. Yuanhao Chen, et al. Int J Mol Sci. 2023 Jul;24(14):11382. PMC10379168, F14
Pathway figure: Enhanced Carotenoid Production in Chlamydomonas reinhardtii by Overexpression of Endogenousand Exogenous Beta-Carotene Ketolase (BKT) Genes
